De novo NAD biosynthesis
Saccharomyces cerevisiae pathway, WikiPathways WP541
Classified as: classic metabolic pathway; de novo nicotinamide adenine dinucleotide biosynthetic pathway

Most organisms synthesize NAD+ from simple components. The specific set of reactions differs among organisms, but a common feature is the generation of quinolinic acid (QA) from an amino acid – either tryptophan (Trp) in animals and some bacteria, or aspartic acid (Asp) in some bacteria and plants. The quinolinic acid is converted to nicotinic acid mononucleotide (NaMN) by transfer of a phosphoribose moiety. An adenylate moiety is then transferred to form nicotinic acid adenine dinucleotide (NaAD). Finally, the nicotinic acid moiety in NaAD is amidated to a nicotinamide (Nam) moiety, forming nicotinamide adenine dinucleotide.

Description adapted from Wikipedia.

Steps of the pathway:
- L-tryptophan => L-Formylkynurenine (also taking part, side not shown in the drawing: O₂; catalysed by BNA2)
- L-Formylkynurenine + H₂O => kynurenine + formate (catalysed by BNA3)
- kynurenine + (NADPH, O₂) => 3-hydroxy-L-kynurenine + (NADP, H₂O) (catalysed by BNA4)
- 3-hydroxy-L-kynurenine + H₂O => 3-hydroxyanthranilate + L-alanine (catalysed by BNA5)
- 3-hydroxyanthranilate => 2-Amino-3-carboxymuconate semialdehyde (also taking part, side not shown in the drawing: O₂; catalysed by BNA1)
- 2-Amino-3-carboxymuconate semialdehyde => quinolinate + H₂O
- quinolinate + PRPP => nicotinate nucleotide + (CO₂, pyrophosphate) (catalysed by BNA6)
- nicotinate nucleotide + ATP => deamido-NAD + pyrophosphate (catalysed by (NMA2, NMA1))
- deamido-NAD + (ATP, L-glutamine, H₂O) => NAD + (AMP, L-glutamate, pyrophosphate) (catalysed by QNS1)

Gene products (9): BNA6, NMA2, BNA5, BNA3, BNA1, BNA4, QNS1, BNA2, NMA1

Small molecules: nicotinate nucleotide, L-Formylkynurenine, ATP, AMP, L-alanine, CO₂, H₂O, pyrophosphate, 2-Amino-3-carboxymuconate semialdehyde, L-glutamine, 3-hydroxyanthranilate, formate, NADP, NADPH, PRPP, kynurenine, quinolinate, NAD, O₂, L-tryptophan, L-glutamate, deamido-NAD, 3-hydroxy-L-kynurenine

Diagram labels: spontaneous
References:
- NAD de novo biosynthesis II (from tryptophan) YeastPathways. URL https://pathway.yeastgenome.org/YEAST/NEW-IMAGE?type=NIL&object=NADSYN-PWY
- Anderson RM et al. (2003) Nicotinamide and PNC1 govern lifespan extension by calorie restriction in Saccharomyces cerevisiae. Nature. PMID 12736687
- Bedalov A et al. (2003) NAD+-dependent deacetylase Hst1p controls biosynthesis and cellular NAD+ levels in Saccharomyces cerevisiae. Mol Cell Biol. PMID 12972620
- Belenky P et al. (2007) Nicotinamide riboside promotes Sir2 silencing and extends lifespan via Nrk and Urh1/Pnp1/Meu1 pathways to NAD+. Cell. PMID 17482543
- Bieganowski P et al. (2004) Discoveries of nicotinamide riboside as a nutrient and conserved NRK genes establish a Preiss-Handler independent route to NAD+ in fungi and humans. Cell. PMID 15137942
- Lin SJ et al. (2003) Nicotinamide adenine dinucleotide, a metabolic regulator of transcription, longevity and disease. Curr Opin Cell Biol. PMID 12648681
- Panozzo C et al. (2002) Aerobic and anaerobic NAD+ metabolism in Saccharomyces cerevisiae. FEBS Lett. PMID 12062417
- PREISS J et al. (1957) Enzymatic synthesis of nicotinamide mononucleotide. J Biol Chem. PMID 13416279
- PREISS J et al. (1958) Biosynthesis of diphosphopyridine nucleotide. I. Identification of intermediates. J Biol Chem. PMID 13563526
- Tempel W et al. (2007) Nicotinamide riboside kinase structures reveal new pathways to NAD+. PLoS Biol. PMID 17914902